Caption: Pathview analysis of the pathways in cancer signaling pathway. Every box is divided into six parts on average, and each part represents the relative gene expression level of F. nucleatum-infected osteoblasts at 1, 3, 7, 14, 21, and 28 days from left to right. The red color indicates that the expression levels are upregulated after F. nucleatum stimulation. The green color indicates that the levels are downregulated after F. nucleatum stimulation. The white color indicates that the gene expression levels are not influenced by F. nucleatum stimulation. The gene expression levels are calculated by the log fold change in the F. nucleatum infected group (MOI = 50) relative to the control group at each time point.
Paper: The Pathogenic Effects of Fusobacterium nucleatum on the Proliferation, Osteogenic Differentiation, and Transcriptome of Osteoblasts. Hui Gao, et al. Front Cell Dev Biol. 2020;8:807. PMC7517582, F6
Pathway figure: Pathview analysis of the pathways in cancer signaling pathway
